# Methylguanidine
KEGG compound C02294

Properties:
- Formula: C2H7N3
- Exact mass: 73.0640
- Mol weight: 73.10

Reactions:
- Methylguanidine + H2O <=> Methylamine + Urea (R01589, EC 3.5.3.16)

Cross-references:
- CAS: 471-29-4
- PubChem: 5350
- ChEBI: 16628
- PDB-CCD: MGX[PDBj]
- J-GLOBAL: J403K
